Compound: Deoxyribonolactone
KEGG compound C02674
Also called: 2-Deoxyribonolactone

[Properties]
- Formula: C5H8O4
- Exact mass: 132.0423
- Mol weight: 132.11

[Reactions]
- Deoxyuridine + 2-Oxoglutarate + Oxygen <=> Deoxyribonolactone + Uracil + Succinate + CO2 (R02486, EC 1.14.11.10)

[Cross-references]
- PubChem: 5645
- ChEBI: 17281
- KNApSAcK: C00036483
- J-GLOBAL: J626.035G
